Caption: Notch signaling pathway in the pathogenesis of skeletal fluorosis. NICD: Notch intracellular structural domain; RBP-J: Recombination signal binding protein-Jκ; CSL: Epstein-Barr virus latency C promoter binding factor 1/repressor of hairless/Lag1.
Paper: Progress of Signaling Pathways, Stress Pathways and Epigenetics in the Pathogenesis of Skeletal Fluorosis. Lichun Qiao, et al. Int J Mol Sci. 2021 Nov;22(21):11932. PMC8584317, F2
Pathway figure: Progress of Signaling Pathways, Stress Pathways and Epigenetics in the Pathogenesis of Skeletal Fluorosis
